NUPR1 (nuclear protein 1, transcriptional regulator)
Homo sapiens, OmniPath curated transcription factor targets

Targets, with the resources that list them (5):
- EP300 (EP300 lysine acetyltransferase): CollecTRI, TRRUST; PMID 22858377
- CDKN1A (cyclin dependent kinase inhibitor 1A): CollecTRI, TRRUST; PMID 18690848, 22858377
- TP53 (tumor protein p53): CollecTRI, TRRUST; PMID 22858377
- MSL1 (MSL complex subunit 1): CollecTRI, TRRUST; PMID 19650074
- BCL2L1 (BCL2 like 1): CollecTRI, TRRUST; PMID 18690848
